Type: protein
Organism: Homo sapiens

Targets:
[this protein] up-regulates CTNNB1 by binding. PMID 16630820
[this protein] is a component of PAF1C (complex). PMID 20178742

Regulator: CDC73
Identifier: Q6P1J9
Protein name: Parafibromin